carbetapentane
Homo sapiens, Comparative Toxicogenomics Database, MeSH C018861

Carbetapentane results in increased expression of mRNA:
- BMP6, CXCL8, IL1A, IL1B, IL24, MET, PTGS2, SLC7A11 (PMID 32816093)

Carbetapentane results in decreased activity of protein:
- ABCB4 (PMID 28437613)
- KCNH2 (PMID 19034038)
